A drug group

Name of this drug group: Hydromethylthionine
KEGG drug group DG03014

Members
  D11427  Hydromethylthionine (USAN/INN)
  D11384  Hydromethylthionine mesylate (USAN)
